RHEA:38879: a fatty acid(in) = a fatty acid(out)

Left side:
- a fatty acid [fatty acid anion] (inside): CHEBI:28868; formula CO2R, charge -1; SMILES *C(=O)[O-]
Right side:
- a fatty acid [fatty acid anion] (outside): CHEBI:28868; formula CO2R, charge -1; SMILES *C(=O)[O-]
Reaction SMILES (left to right): *C(=O)[O-]>>*C(=O)[O-]
Status: approved, transport across a membrane, chemically balanced.
General form of 4 reaction(s):
- octanoate(in) = octanoate(out) (RHEA:29759)
- a long-chain fatty acid(out) = a long-chain fatty acid(in) (RHEA:39283)
- butanoate(out) = butanoate(in) (RHEA:45248)
- a very long-chain fatty acid(out) = a very long-chain fatty acid(in) (RHEA:86471)

Enzymes curated in Swiss-Prot (18 proteins, 6 organisms):
- Homo sapiens (Human): SLC27A2, Long-chain fatty acid transport protein 2 (O14975; physiological direction right-to-left; experimental; PMID:20530735, PMID:21768100, PMID:22022213); SLC27A3, Long-chain fatty acid transport protein 3 (Q5K4L6; by similarity); SLC27A4, Long-chain fatty acid transport protein 4 (Q6P1M0; experimental; PMID:10518211, PMID:12556534, PMID:20448275, PMID:21395585, PMID:22022213); SLC27A1, Long-chain fatty acid transport protein 1 (Q6PCB7; experimental; PMID:12556534, PMID:20530735, PMID:21395585); SLC27A6, Long-chain fatty acid transport protein 6 (Q9Y2P4; experimental; PMID:12556534); SLC27A5, Long-chain fatty acid transport protein 5 (Q9Y2P5; experimental; PMID:20448275, PMID:20530735)
- Mus musculus (Mouse): Slc27a6, Long-chain fatty acid transport protein 6 (E9Q9W4; by similarity); Slc27a2, Long-chain fatty acid transport protein 2 (O35488; experimental; PMID:15699031, PMID:20530735, PMID:9671728); Slc27a3, Long-chain fatty acid transport protein 3 (O88561; experimental; PMID:15699031); Slc27a5, Long-chain fatty acid transport protein 5 (Q4LDG0; experimental; PMID:16618416); Slc27a1, Long-chain fatty acid transport protein 1 (Q60714; experimental; PMID:10471110, PMID:12533547, PMID:15699031, PMID:7954810, PMID:9671728); Slc27a4, Long-chain fatty acid transport protein 4 (Q91VE0; experimental; PMID:15699031, PMID:20448275)
- Rattus norvegicus (Rat): Slc27a2, Long-chain fatty acid transport protein 2 (P97524; by similarity); Slc27a1, Long-chain fatty acid transport protein 1 (P97849; experimental; PMID:19380575); Slc27a5, Long-chain fatty acid transport protein 5 (Q9ES38; by similarity)
- Bos taurus (Bovine): SLC27A1, Long-chain fatty acid transport protein 1 (Q3ZKN0; by similarity)
- Macaca fascicularis (Crab-eating macaque) (Cynomolgus monkey): SLC27A4, Long-chain fatty acid transport protein 4 (Q4R3Y4; by similarity)
- Pongo abelii (Sumatran orangutan) (Pongo pygmaeus abelii): SLC27A4, Long-chain fatty acid transport protein 4 (Q5RDY4; by similarity)

Literature: PMID:20530735, PMID:15699031, PMID:18258213, PMID:21768100
